Caption: Schematic showing the synergistic relationship between PARP inhibitors and BRCA1/2. SSB, Single strand DNA breaks; DSB, double strand breaks; PARP, poly ADP ribose polymerase; BRCA, breast cancer susceptibility gene; BER, base excision repair; HR, homologous repair; SSA, single strand annealing; NHEJ, non-homologous end joining. Solid arrows indicate the pathway the proteins are involved while dashed arrows indicate the result of them.
Paper: Cancer’s Achilles’ Heel: Apoptosis and Necroptosis to the Rescue. Atreyi Dasgupta, et al. Int J Mol Sci. 2017 Jan;18(1):23. PMC5297658, F4
Pathway figure: Schematic showing the synergistic relationship between PARP inhibitors and BRCA1/2
